# short wavelength-sensitive opsin
KEGG ortholog K04252
Symbol: OPN1SW

Diseases
Colorblindness (H00976)

Functional classification
KEGG Orthology (KO) > Brite Hierarchies > Protein families: signaling and cellular processes > G protein-coupled receptors
G protein-coupled receptors > Rhodopsin family > Vision > Opsin

Genes in model organisms
Homo sapiens (human): OPN1SW
Mus musculus (house mouse): Opn1sw
Rattus norvegicus (rat): Opn1sw
Danio rerio (zebrafish): opn1sw2, opn1sw1

Cross-references
GO: 0008020

References
Nathans J et al. Molecular genetics of human color vision: the genes encoding blue, green, and red pigments. Science 232:193-202 (1986) PMID:2937147
